Fntb (MGI:MGI:1861305)
GO-CAM causal activity model. Organism: Mus musculus.

Annotated activities:
- Fntb has geranylgeranyl diphosphate synthase activity; input Hras; occurs in fibroblast [mutant phenotype: PMID 15837621]
- Fntb acts causally upstream of or within regulation of fibroblast proliferation [mutant phenotype: PMID 23686339]
- Fntb acts causally upstream of or within negative regulation of cell population proliferation [mutant phenotype: PMID 15837621]
- Fntb acts causally upstream of or within wound healing (occurs in skin) [mutant phenotype: PMID 15837621]
- Fntb acts causally upstream of or within positive regulation of cell population proliferation [mutant phenotype: PMID 15837621]
- Fntb acts causally upstream of or within positive regulation of fibroblast proliferation [mutant phenotype: PMID 15837621]